Organism: Homo sapiens
EC: 3.6.1.16, 3.6.1.53
Specific function: Hydrolyzes ADP-ribose, IDP-ribose, CDP-glycerol, CDP-choline and CDP-ethanolamine, but not other non-reducing ADP-sugars or CDP-glucose. May be involved in immune cell signaling as suggested by the second-messenger role of ADP-ribose, which activates TRPM2 as a mediator of oxidative/nitrosative stress (By similarity).

Reactions
reaction R00855 (experimental data)
reaction R01054 (experimental data)

Associated metabolites
Citicoline; Water; Cytidine monophosphate; Phosphorylcholine; Adenosine diphosphate ribose; Adenosine monophosphate; D-Ribose 5-phosphate; CDP-glycerol; Glycerol 3-phosphate

Pathways
Glycerophospholipid metabolism (map00564); Purine metabolism (map00230)

Gene Ontology
Molecular function: ADP-ribose diphosphatase activity; CDP-glycerol diphosphatase activity; metal ion binding

Protein: Manganese-dependent ADP-ribose/CDP-alcohol diphosphatase (gene ADPRM, UniProt Q3LIE5, HMDBP11603, locus 17p13.1); also called ADPRibase-Mn, CDP-choline phosphohydrolase